MNXR105202: Vitamin D3 synthesis (non-enzymatic, UV-light requiring)

Reaction: calciol (MNXM1364326) = Photon (281 to 306 nm, UVB) (MNXM145920) + 7-dehydrocholesterol (MNXM730454)
Not balanced or not checked.
Compounds:
- calciol (MNXM1364326; chebi:28940), C27H44O, charge 0, SMILES C=C1CC[C@H](O)C/C1=C/C=C1\CCC[C@]2(C)[C@@H]([C@H](C)CCCC(C)C)CC[C@@H]12
- Photon (281 to 306 nm, UVB) (MNXM145920; biggM:photon298)
- 7-dehydrocholesterol (MNXM730454; chebi:17759), C27H44O, charge 0, SMILES CC(C)CCC[C@@H](C)[C@H]1CC[C@H]2C3=CC=C4C[C@@H](O)CC[C@]4(C)[C@H]3CC[C@]12C

The same reaction in each source database:
- BiGG VITD3S (Vitamin D3 synthesis (non-enzymatic, UV-light requiring)): Calciol; (+)-Vitamin D3 = Cholesta-5,7-dien-3beta-ol + Photon (281 to 306 nm, UVB)
- ModelSEED rxn34616 (vitamin D3 synthesis (non-enzymatic, UV-light requiring); R_VITD3S): Provitamin D3 + photon (281 to 306 nm, UVB) = Vitamin D3
